Pathway figure: Noncoding RNAs related to the hedgehog pathway in cancer: clinical implications and future perspectives
Paper: Noncoding RNAs related to the hedgehog pathway in cancer: clinical implications and future perspectives. Jia Song, et al. Mol Cancer. 2022;21:115. PMC9112456, F1
Candidate Homo sapiens genes, from OCR of the figure and alias matching: SMO, SUFU, KIF7, GSK3B, GRK2

Caption: Hedgehog signaling pathway in vertebrates. a In the absence of Hh ligand, Ptch inhibits the cilia translocation and activation of Smo. The Gli-Sufu-Kif7 complex forms, and the full-length Gli is subsequently phosphorylated by PKA, GSK3β and CK1 to become GliR with truncated form. The GliR enters the nucleus to inhibit the transcription of Hh target genes. b The binding of Hh-Ptch releases the inhibition of Smo. Activated Smo promotes Gli to escape from the bondage of Sufu and free to become GliA in a full-length form, entering the nucleus to induce target gene expression
